TMEM123 (Homo sapiens): relations recorded in Comparative Toxicogenomics Database
Gene-to-gene relations here were derived automatically, often by joining two papers through a shared chemical. They need not mean that one gene acts on the other.

TMEM123 has its state changed by OGA.
TMEM123 is affected by 2,3,7,8-tetrachlorodibenzodioxine [PMID 20106945, 21632981, 23152189, 26238291]; CGP 52608 [PMID 28238834]; N(alpha)-methyl-L-tryptophan [PMID 31054353]; all-trans-retinoic acid [PMID 33167477]; aristolochic acid A [PMID 33212167]; benzo[a]pyrene [PMID 20064835]; bisphenol A [PMID 25181051, 30903817, 31601247]; chloropicrin [PMID 26352163]; cisplatin [PMID 27392435]; cobalt dichloride [PMID 19320972]; cyclosporin A [PMID 20106945]; dicrotophos [PMID 28302478]; enzyme inhibitor [PMID 23301498]; fulvestrant [PMID 31601247]; herbicide [PMID 28711546]; hydrogen peroxide [PMID 20044591]; irinotecan [PMID 18927307]; methyl methanesulfonate [PMID 23649840]; perfluorooctane-1-sulfonic acid [PMID 27153767]; sunitinib [PMID 31533062].
TMEM123 is in a complex with RORA.